Pathway figure: Quality control and recycling of peptidyl-tRNAs on stalled ribosomes
Paper: Detecting and Rescuing Stalled Ribosomes. Matthew C.J. Yip, et al. Trends Biochem Sci. ;46(9):731-743. PMC8487456, F4
Candidate Homo sapiens genes, from OCR of the figure and alias matching: NEMF, LTN1, CAT, ELAC1, ANGEL2, MT-TA, TRNT1, ANKZF1, HSF1

Caption: A, Ribosomal subunit dissociation downstream of stall recognition by Hbs1L-Pelota or ZNF598 traps the peptidyl-tRNA on the 60S ribosomal subunit. NEMF (yeast Rqc2) binds the exposed 60S-tRNA interface, which prevents 40S rejoining and facilitates recruitment of the E3 ubiquitin ligase Listerin (yeast Ltn1) to polyubiquitinate the nascent chain. The polyubiquitinated nascent chain may be released by the endonuclease ANKZF1 (yeast Vms1) for proteasomal degradation via a process involving the AAA+ ATPase p97 (yeast Cdc48) and its ubiquitin binding cofactors. B, ANKZF1 cleaves the peptidyl-tRNA just before the invariant 3’CCA nucleotides, generating a CCA-less tRNA intermediate with a terminal 2’,3’-cyclic phosphate (2’,3’>p) that is recycled in a two-step pathway involving the removal of the 2’,3’>p by the phosphatases ELAC1 or ANGEL2, followed by re-addition of the 3’-CCA by TRNT1. TRNT1 also possesses proofreading capabilities that can target defective tRNAs for degradation (QC). C, Rqc2 can catalyze the non-templated addition of C-terminal alanine and possibly threonine residues (CAT tails). CAT tails can push out lysines within the ribosome exit tunnel for ubiquitylation by Listerin. Alternatively, CAT-tailed nascent chains may be released from 60S ribosomal subunits. Off the ribosome, CAT tails may serve as degrons leading to proteasomal degradation, or are otherwise prone to aggregation, which may titrate away chaperones and, in yeast, activate the heat shock response via HSF1.
